EC 1.8.2.1: sulfite dehydrogenase (cytochrome)

Other names: sulfite dehydrogenase
Class: Oxidoreductases (EC 1.-.-.-) > Acting on a sulfur group of donors (EC 1.8.-.-) > With a cytochrome as acceptor (EC 1.8.2.-)
Reaction catalysed:
- 2 Fe(III)-[cytochrome c] + sulfite + H2O = 2 Fe(II)-[cytochrome c] + sulfate + 2 H(+)
Rhea reactions: 2 Fe(III)-[cytochrome c] + sulfite + H2O = 2 Fe(II)-[cytochrome c] + sulfate + 2 H(+) (RHEA:14281)
Comments:
- Associated with cytochrome c-551. cf. EC 1.8.5.6.
